Organism: Homo sapiens

Regulation collected from pathway and interaction resources:
- PTN (Pleiotrophin) activates [this gene product] [CellChatDB, CellTalkDB, Cellinker, EMBRACE, Fantom5, HPRD, Ramilowski2015, SPIKE, STRING, Wang, connectomeDB2020, iTALK; PMID 8175719, 25620911, 28356350, 11461706, 16713569]
- FGF2 (Fibroblast growth factor 2) acts on [this gene product] [CellTalkDB, Cellinker, EMBRACE, Fantom5, HPRD, Ramilowski2015, STRING, connectomeDB2020, iTALK; PMID 16982797, 8344959, 83]
- FYN (Tyrosine-protein kinase Fyn) acts on [this gene product] [HPRD, NetworKIN, PhosphoPoint, SPIKE; PMID 9553134, 17570479, 16713569]
- CASK (Peripheral plasma membrane protein CASK) acts on [this gene product] [HPRD, LMPID, PDZBase, PhosphoPoint; PMID 10460248, 9660868]
- MDK (Midkine) acts on [this gene product] [CellTalkDB, EMBRACE, Fantom5, HPRD, Ramilowski2015, SPIKE, connectomeDB2020, iTALK; PMID 9089390, 16713569]
- AGRP (Agouti-related protein) acts on [this gene product] [CellTalkDB, Cellinker, EMBRACE, Fantom5, Ramilowski2015, STRING, connectomeDB2020, iTALK; PMID 11461706]
- ANGPTL4 (Angiopoietin-related protein 4) acts on [this gene product] [CellChatDB, Cellinker; PMID 29017031]
- COL5A1 (Collagen alpha-1(V) chain) activates [this gene product] [CellTalkDB, Cellinker, EMBRACE, Fantom5, HPRD, Ramilowski2015, Wang, connectomeDB2020, iTALK; PMID 11751872]
- COL5A3 (Collagen alpha-3(V) chain) activates [this gene product] [Fantom5, HPMR, Ramilowski2015, Wang, connectomeDB2020, iTALK; PMID 11751872]
- CSK (Tyrosine-protein kinase CSK) acts on [this gene product] [HPRD, PhosphoPoint; PMID 9553134]
- CXCL8 (Interleukin-8) acts on [this gene product] [CellTalkDB, Fantom5, STRING, iTALK; PMID 32196115]
- EPHB4 (Ephrin type-B receptor 4) acts on [this gene product] [HPRD, PhosphoPoint, PhosphoSite, iPTMnet, phosphoELM; PMID 9388509]
- NCAN (Neurocan core protein) acts on [this gene product] [CellTalkDB, Fantom5, STRING, iTALK; PMID 32196115]
- PSPN (Persephin) acts on [this gene product] [CellTalkDB, Fantom5, STRING, iTALK; PMID 32196115]
- Signalling regulators without a cited paper, each activates [this gene product]: APH1A, APH1B, COL11A1, COL11A2, COL1A1, COL1A2, COL2A1, COL3A1, COL4A1, COL4A2, COL4A4, COL4A6, COL5A2, COL6A1, COL6A2, COL6A3, COL6A6, COMP, FN1, MMP1, NCSTN, PRKCA, PRKCB, PRKCE, PRKCZ, PSEN1, PSENEN, THBS1, THBS2, THBS3, THBS4, TNC, TNN, TNR, TNXB [Wang]
- RUNX2 (Runt-related transcription factor 2) induces transcription of [this gene product] [ExTRI, NTNU.Curated; PMID 19259985]
- TRIM28 (Transcription intermediary factor 1-beta) regulates transcription of [this gene product] [PAZAR; PMID 17542650]
- Phosphorylation at Tyr409 by EPHB4 [HPRD, KEA, phosphoELM; PMID 9388509]
- Phosphorylation at Tyr419 by EPHB4 [HPRD, KEA, phosphoELM; PMID 9388509]
- Phosphorylation at Tyr431 by EPHB4 [HPRD, KEA, phosphoELM; PMID 9388509]
- Binding partners, no direction known: CTTN [HPRD, SPIKE, Wang; PMID 9553134, 16189514]; [this gene product] [DIP, Lit-BM-17; PMID 18093920]

Intercellular roles and location: adhesion, cell adhesion, cell surface, extracellular, intracellular, ligand regulator, matrix adhesion, plasma membrane, plasma membrane transmembrane, receptor, receptor regulator, transmembrane, transmembrane predicted
NetPath pathways: Epidermal growth factor receptor (EGFR)

Target: SDC3
Identifier: O75056
Protein name: Syndecan-3